Mannose-binding lectin pathway component defects
KEGG disease H00105
Also called: Lectin complement activation pathway, defect in (LCAPD)
Category: Primary immunodeficiency

There is an increasing number of clinical studies indicating that deficiency of the lectin pathway has been associated with an increased risk, severity, and frequency of infections but also autoimmune disorders. MBL deficiency is one of the most common human immunodeficiencies and arises primarily from three single point mutations in exon 1 of the MBL-2 gene. These mutations result in a failure to assemble fully functional multimeric protein. Inherited MASP-2 deficiency has been described as the result of a mutation causing the exchange of aspartic acid with a glycine at position 105, a position in the first domain, CUB1, involved in calcium binding. This mutation abolishes the binding to MBL and ficolins, and deprives MASP-2 of functional activity.

Genes
(LCAPD1) MBL2 (mannose binding lectin 2)
(LCAPD2) MASP2 (MBL associated serine protease 2)
(LCAPD3) FCN3 (ficolin 3)

Pathways
Complement and coagulation cascades (hsa04610)

Networks
Complement cascade (nt06513)

Parent group
Disorders of innate immunity
Primary immunodeficiency disease

Subgroups
Mannose-binding lectin deficiency
Mannose-binding lectin-associated serine protease (MASP) 2 deficiency
Ficolin 3 deficiency

Classification
Human diseases in ICD-11 classification > 04 Diseases of the immune system > Primary immunodeficiencies > 4A00  Primary immunodeficiencies due to disorders of innate immunity
Pathway-based classification of diseases > Immune system > nt06513  Complement cascade

Cross-references
ICD-11: 4A00.1Y
MeSH: C563602 C565360
OMIM: 614372 613791 613860

References
Botto M et al. Complement in human diseases: Lessons from complement deficiencies. Mol Immunol 46:2774-83 (2009) doi:10.1016/j.molimm.2009.04.029
Turner MW. The role of mannose-binding lectin in health and disease. Mol Immunol 40:423-9 (2003) doi:10.1016/S0161-5890(03)00155-X
Sorensen R et al. Mannan-binding-lectin-associated serine proteases, characteristics and disease associations. Springer Semin Immunopathol 27:299-319 (2005) doi:10.1007/s00281-005-0006-z
Kumar A et al. Current perspectives on primary immunodeficiency diseases. Clin Dev Immunol 13:223-59 (2006) doi:10.1080/17402520600800705
Geha RS et al. Primary immunodeficiency diseases: an update from the International Union of Immunological Societies Primary Immunodeficiency Diseases Classification Committee. J Allergy Clin Immunol 120:776-94 (2007) doi:10.1016/j.jaci.2007.08.053
Munthe-Fog L et al. Immunodeficiency associated with FCN3 mutation and ficolin-3 deficiency. N Engl J Med 360:2637-44 (2009) doi:10.1056/NEJMoa0900381
